MNXR104650: Sulfite reductase (NADPH2)

Reaction: hydrogen sulfide (MNXM1366460) + 3 NADP(+) (MNXM5) + 3 H2O (WATER) = 4 H(+) (MNXM1) + sulfite (MNXM726339) + 3 NADPH (MNXM738702)
Mass and charge balanced.
Compounds:
- hydrogen sulfide (MNXM1366460; chebi:29919), HS, charge -1, SMILES [H][S-]
- NADP(+) (MNXM5; chebi:58349), C21H25N7O17P3, charge -3, SMILES NC(=O)C1=CC=C[N+]([C@@H]2O[C@H](COP(=O)([O-])OP(=O)([O-])OC[C@H]3O[C@@H](N4C=NC5=C4N=CN=C5N)[C@H](OP(=O)([O-])[O-])[C@@H]3O)[C@@H](O)[C@H]2O)=C1
- H2O (WATER; mnx:WATER), H2O, charge 0, SMILES [H]O[H]
- H(+) (MNXM1; mnx:PROTON), H, charge 1, SMILES [H+]
- sulfite (MNXM726339; chebi:17359), O3S, charge -2, SMILES O=S([O-])[O-]
- NADPH (MNXM738702; chebi:57783), C21H26N7O17P3, charge -4, SMILES NC(=O)C1=CN([C@@H]2O[C@H](COP(=O)([O-])OP(=O)([O-])OC[C@H]3O[C@@H](N4C=NC5=C4N=CN=C5N)[C@H](OP(=O)([O-])[O-])[C@@H]3O)[C@@H](O)[C@H]2O)C=CC1
EC numbers: 1.8.1.2 (assimilatory sulfite reductase (NADPH)); 1.8.2.2 (thiosulfate dehydrogenase)

The same reaction in each source database:
- BiGG SULR (Sulfite reductase (NADPH2)): 3 H2O H2O + Hydrogen sulfide + 3 Nicotinamide adenine dinucleotide phosphate = 5 H+ + 3 Nicotinamide adenine dinucleotide phosphate - reduced + Sulfite
- BiGG SULR_1 (Sulfite reductase NADPH2): 4 H+ + 3 Nicotinamide adenine dinucleotide phosphate - reduced + Sulfite = 3 H2O H2O + Hydrogen sulfide + 3 Nicotinamide adenine dinucleotide phosphate
- KEGG R00858 (hydrogen-sulfide:NADP+ oxidoreductase): Hydrogen sulfide + 3 NADP+ + 3 H2O <=> Sulfite + 3 NADPH + 3 H+
- MetaCyc SULFITE-REDUCT-RXN: hydrogen sulfide + 3 NADP+ + 3 H2O <= sulfite + 3 NADPH + 5 H+
- Rhea 13801: hydrogen sulfide + 3 NADP(+) + 3 H2O = sulfite + 3 NADPH + 4 H(+)
- ModelSEED rxn00623 (hydrogen-sulfide:NADP+ oxidoreductase; H2S-NADP oxidoreductase; NADPH-dependent sulfite reductase; NADPH-sulfite reductase; R00858; Sulfite reductase [NADPH] subunit beta; sulfite (reduced nicotinamide adenine dinucleotide phosphate) reductase; sulfite reductase (NADPH); sulfite reductase (NADPH2); sulfite reductase (nadph); sulfitereductase-NADPH2): 3 H2O + 3 NADP + H2S = 3 NADPH + 3 H+ + Sulfite
- VMH SULR: 3 Water + 3 Nicotinamide adenine dinucleotide phosphate + Hydrogen sulfide => 3 Nicotinamide adenine dinucleotide phosphate - reduced + 5 h + Sulfite
- VMH SULRi: 3 Nicotinamide adenine dinucleotide phosphate - reduced + 5 h + Sulfite => 3 Water + 3 Nicotinamide adenine dinucleotide phosphate + Hydrogen sulfide
